Aliphatic open-chain ketones metabolism in Pseudomonas putida KT2440
Subsystem of iJN1463, a genome-scale metabolic model of Pseudomonas putida KT2440. It holds 5 reactions and 1 gene.

1. Baeyer-villiger monooxygenase (BVMO1)
   H+ + 2 Nonanone + NADPH + O2 → H2O + Heptyl acetate + NADP+  (cytosol)
   Genes: ethA

2. Baeyer-villiger monooxygenase (BVMO2)
   2 Decanone + H+ + NADPH + O2 → H2O + NADP+ + Octyl acetate  (cytosol)
   Genes: ethA

3. Baeyer-villiger monooxygenase (BVMO3)
   3 Decanone + H+ + NADPH + O2 → 0.5 Ethyl octanoate + H2O + 0.5 Heptyl propionate + NADP+  (cytosol)
   Genes: ethA

4. Baeyer-villiger monooxygenase (BVMO4)
   4 Decanone + H+ + NADPH + O2 → H2O + Hexyl butirate + NADP+  (cytosol)
   Genes: ethA

5. Baeyer-villiger monooxygenase (BVMO5)
   H+ + NADPH + O2 + 2 Undecanone → H2O + 0.22 Methyl decanoate + NADP+ + 0.78 Nonyl acetate  (cytosol)
   Genes: ethA